Probable lysosomal cobalamin transporter (gene LMBRD1, UniProt Q9NUN5, HMDBP11804, locus 6q13); also called HDAg-L-interacting protein NESI, LMBR1 domain-containing protein 1, Nuclear export signal-interacting protein

Organism: Homo sapiens
Specific function: Probable lysosomal cobalamin transporter. Required to export cobalamin from lysosomes allowing its conversion to cofactors. Isoform 3 may play a role in the assembly of hepatitis delta virus (HDV).
Domains: LMBR1 (PF04791)

Pathways:
Vitamin digestion and absorption (map04977)

Gene Ontology:
Biological process: transport; virus-host interaction
Cellular component: lysosomal membrane; integral to membrane
Molecular function: cobalamin binding